Curated chemical-gene interactions, Comparative Toxicogenomics Database
Organism: Mus musculus

Interactions in context:
- the compound inhibits the reaction [lipopolysaccharide, Escherichia coli O111 B4 results in increased expression of CXCL2 protein] (PMID 33949057)
- the compound inhibits the reaction [lipopolysaccharide, Escherichia coli O111 B4 results in increased expression of IL1B mRNA] (PMID 33949057)
- the compound inhibits the reaction [lipopolysaccharide, Escherichia coli O111 B4 results in increased expression of IL1B protein] (PMID 33949057)
- the compound inhibits the reaction [lipopolysaccharide, Escherichia coli O111 B4 results in increased expression of IL6 mRNA] (PMID 33949057)
- the compound inhibits the reaction [lipopolysaccharide, Escherichia coli O111 B4 results in increased expression of IL6 protein] (PMID 33949057)
- the compound inhibits the reaction [lipopolysaccharide, Escherichia coli O111 B4 results in increased expression of MCL1 protein] (PMID 33949057)
- the compound inhibits the reaction [lipopolysaccharide, Escherichia coli O111 B4 results in increased activity of MPO protein] (PMID 33949057)
- the compound inhibits the reaction [lipopolysaccharide, Escherichia coli O111 B4 results in increased expression of MYD88 protein] (PMID 33949057)
- the compound inhibits the reaction [lipopolysaccharide, Escherichia coli O111 B4 results in increased expression of NOS2 mRNA] (PMID 33949057)
- the compound inhibits the reaction [lipopolysaccharide, Escherichia coli O111 B4 results in increased expression of NOS2 protein] (PMID 33949057)
- the compound inhibits the reaction [lipopolysaccharide, Escherichia coli O111 B4 results in increased expression of PTGS2 mRNA] (PMID 33949057)
- the compound inhibits the reaction [lipopolysaccharide, Escherichia coli O111 B4 results in increased expression of PTGS2 protein] (PMID 33949057)
- the compound inhibits the reaction [lipopolysaccharide, Escherichia coli O111 B4 results in increased expression of RELA protein] (PMID 33949057)
- the compound inhibits the reaction [lipopolysaccharide, Escherichia coli O111 B4 results in increased expression of TLR4 protein] (PMID 33949057)
- the compound inhibits the reaction [lipopolysaccharide, Escherichia coli O111 B4 results in increased expression of TNF mRNA] (PMID 33949057)
- the compound inhibits the reaction [lipopolysaccharide, Escherichia coli O111 B4 results in increased expression of TNF protein] (PMID 33949057)

Effects on cell and tissue processes:
- the compound inhibits the reaction [lipopolysaccharide, Escherichia coli O111 B4 results in increased cellular metabolic process], in RAW 264.7 Cells (PMID 33949057)
- the compound results in decreased cellular metabolic process, in RAW 264.7 Cells (PMID 33949057)
- the compound inhibits the reaction [[lipopolysaccharide, Escherichia coli O111 B4 results in increased leukocyte migration involved in inflammatory response] which results in increased lymphocyte migration], in Lung (PMID 33949057)
- the compound inhibits the reaction [[lipopolysaccharide, Escherichia coli O111 B4 results in increased leukocyte migration involved in inflammatory response] which results in increased macrophage migration], in Lung (PMID 33949057)
- the compound inhibits the reaction [[lipopolysaccharide, Escherichia coli O111 B4 results in increased leukocyte migration involved in inflammatory response] which results in increased neutrophil migration], in Lung (PMID 33949057)
- the compound inhibits the reaction [[lipopolysaccharide, Escherichia coli O111 B4 results in increased prostaglandin metabolic process] which results in increased abundance of Dinoprostone], in Lung (PMID 33949057)

Compound: cirsilineol (MeSH C057618)
